One subsystem of OptFlux repository model iCM925, a genome-scale metabolic model of an organism that the file does not name: 1 reaction and 1 gene.

1. Hydroxypyruvate reductase (NADH), EC 1.1.1.26, 1.1.1.29, 1.1.1.81
   h + hpyr + nadh -> glyc-R + nad  (cytoplasm)
   Genes: Cbei_1946

Subsystem: Glycine, serine and threonine metabolism /// Glyoxylate and dicarboxylate metabolism